propionyl-CoA/long-chain acyl-CoA carboxylase carboxyl transferase subunit
KEGG ortholog K27094
Symbol: accD5
EC: 6.4.1.3, 6.4.1.-, 2.1.3.15

[Reactions catalysed]
* ATP + Propanoyl-CoA + HCO3- <=> ADP + Orthophosphate + (S)-Methylmalonyl-CoA (R01859)
* ATP + Very-long-chain acyl-CoA + HCO3- <=> ADP + Orthophosphate + Very-long-chain alpha-carboxyacyl-CoA (R13256)

[Pathways]
* Mycolic acid biosynthesis (map00074)
* Valine, leucine and isoleucine degradation (map00280)
* Glyoxylate and dicarboxylate metabolism (map00630)
* Propanoate metabolism (map00640)
* Metabolic pathways (map01100)
* Biosynthesis of secondary metabolites (map01110)
* Microbial metabolism in diverse environments (map01120)
* Carbon metabolism (map01200)

[Modules]
* Propanoyl-CoA metabolism, propanoyl-CoA => succinyl-CoA (M00741)
* Mycolic acid biosynthesis, meromycolic acid + alpha-carboxyacyl-CoA + trehalose => TMM => TDM/mAGP/GMM (M00887)

[Functional classification]
* Enzymes > 2. Transferases > 2.1  Transferring one-carbon groups > 2.1.3  Carboxy- and carbamoyltransferases > 2.1.3.15  acetyl-CoA carboxytransferase
* Enzymes > 6. Ligases > 6.4  Forming carbon-carbon bonds > 6.4.1  Ligases that form carbon-carbon bonds (only sub-subclass identified to date) > 6.4.1.3  propionyl-CoA carboxylase

[Genes in model organisms]
* Mycobacterium tuberculosis H37Rv: accD5

[Cross-references]
* COG: COG4799
* GO: 0004658

[References]
* Oh TJ et al. Identification and characterization of Rv3281 as a novel subunit of a biotin-dependent acyl-CoA Carboxylase in Mycobacterium tuberculosis H37Rv. J Biol Chem 281:3899-908 (2006) doi:10.1074/jbc.M511761200
* Gago G et al. Biochemical and structural characterization of an essential acyl coenzyme A carboxylase from Mycobacterium tuberculosis. J Bacteriol 188:477-86 (2006) doi:10.1128/JB.188.2.477-486.2006
* Bazet Lyonnet B et al. Functional reconstitution of the Mycobacterium tuberculosis long-chain acyl-CoA carboxylase from multiple acyl-CoA subunits. FEBS J 284:1110-1125 (2017) doi:10.1111/febs.14046
